Polymorphisms in p53 pathways
Polymorphisms in p53 and the p53 pathway: roles in cancer susceptibility and response to treatment. Roman Hrstka, et al. J Cell Mol Med. 2009 Mar;13(3):440-453. PMC3822507, 2

Polymorphisms in p53 pathways. (A) Role of p73 polymorphism. The presence of 73 bp deletion in the first intron of the TP73 gene is associated with lower levels of p73 but do not affect expression of Δp73 resulting in increased ratio of TAp73/ATAp73 forms, favouring p73 oncogenic variants. (B) Role of MDM2 SNP309. Single nucleotide polymorphism 309 in a region of the MDM2 promoter increases the affinity of the transcriptional activator Sp1, which along with active oestrogen receptors (ER) and genotoxic stress, was found to attenuate the p53 pathways resulting in the acceleration of tumour formation. (C) Role of RE polymorphisms. C to T SNP at the Flt-1 promoter creates a p53 binding site resulting in p53-dependent up-regulation of Flt-1 transcription in human cells. Active oestrogen receptor signalling considerably enhances this effect.
